LYAR (Ly1 antibody reactive homolog (mouse))
Signalling relations curated in SPIKE. Organism: Homo sapiens.

- Interacts with: NPM1 (IP) [PMID 17353931]; SRP14 (IP) [PMID 17353931]; EBNA1BP2 (IP) [PMID 17353931]; KRT85 (IP) [PMID 17353931]; EIF3I (IP) [PMID 17353931]; MYBBP1A (IP) [PMID 17353931]; TSR1 (IP) [PMID 17353931]; NAT10 (IP) [PMID 17353931]; ZHX1 (Y2H) [PMID 16169070]; TWF2 (IP) [PMID 17353931]; RPL3 (IP) [PMID 17353931]; RPL21 (IP) [PMID 17353931]; RPL23A (IP) [PMID 17353931]; RPL18A (IP) [PMID 17353931]; RPL24 (IP) [PMID 17353931]; RPL31 (IP) [PMID 17353931]; RPS9 (IP) [PMID 17353931]; RPS3A (IP) [PMID 17353931]; GTPBP4 (IP) [PMID 17353931]; ZBTB16 (Y2H) [PMID 16169070]; GNL2 (IP) [PMID 17353931]; DHX9 (IP) [PMID 17353931]; DDX27 (IP) [PMID 17353931]; DDX21 (IP) [PMID 17353931]; BRIX1 (IP) [PMID 17353931]
- Interacts with: DHX57 (IP) [PMID 17353931]; KPNA1 (IP) [PMID 17353931]; KRT31 (IP) [PMID 17353931]; KRT82 (IP) [PMID 17353931]